Caption: Intracellular activation of AC converts ATP to cAMP resulting in modulation of activity in growth promoting pathways. Some of the multiple downstream cascades that regulate growth and are modulated by cAMP are shown. The majority of cAMP effects on signal transduction have been ascribed to cAMP-induced activation of PKA. However, PKA-independent actions of cAMP have also been demonstrated through specific activation of exchange proteins directly activated by cAMP (EPAC 1 and 2). Effects of cAMP are cell type-specific and often hinge upon differential expression of RAF isoforms. These critical regulators of the mitogen activated protein kinase (MAPK) pathway can either be stimulated by cAMP (RAF-B) or inhibited by cAMP (RAF-C). Prolonged stimulation of cAMP might cause transcriptional activation of targets such as AP-1 and Lot-1, which can regulate cell survival, and repression of cell cycle regulators (e.g. cyclins and cyclin dependant kinases) leading to growth arrest. Finally, elevation of intracellular cAMP levels has also been shown to induce apoptotic cell death through PKA, protein kinase C (PKC), EPAC and Akt-mediated pathways.
Paper: Treating brain tumors with PDE4 Inhibitors. Rajarshi Sengupta, et al. Trends Pharmacol Sci. ;32(6):337-344. PMC3106141, F3
Pathway figure: Treating brain tumors with PDE4 Inhibitors
